EIF4G1 (Homo sapiens): relations recorded in PhosphoSitePlus

EIF4G1 has its phosphorylation controlled by CDK1 [PMID 10654941, 15302935, 16964243, 17081983, 17924679, 18187866 and 53 more]; CDK2 [PMID 18669648, 18847512, 20068231, 20860994, 21712546, 22617229 and 9 more]; CSNK2A1 [PMID 23263986]; MAP3K8 [PMID 10654941, 12138083, 16763566, 19804365, 19934253, 20068230 and 20 more]; MAPK1 [PMID 23263986, 30012863]; MAPK3 [PMID 23263986, 30012863]; PAK2 [PMID 16281055, 24719451]; PRKCA [PMID 16674116, 18452278, 18669648, 19369195, 19415658, 19691289 and 25 more]; PRKCB [PMID 30012863, 30012864].